Pathway: oxidative phosphorylation
Organism: Atractosteus spatula (Alligator gar) (Lepisosteus spatula)

Class: Energy metabolism

Member: Cytochrome c oxidase subunit 1, gene mt-co1, UniProt P29644, EC 7.1.1.9
  4 Fe(II)-[cytochrome c] + O2 + 8 H(+)(in) => 4 Fe(III)-[cytochrome c] + 2 H2O + 4 H(+)(out) [RHEA:11436]
  Cofactors: heme, Cu cation
  Location: Mitochondrion inner membrane; Multi-pass membrane protein
  Evidence for the pathway: by similarity
